(2E,6E)-farnesyl diphosphate + H2O = (-)-longiborneol + diphosphate
Rhea reaction RHEA:83907

Left side:
- (2E,6E)-farnesyl diphosphate [2-trans,6-trans-farnesyl diphosphate(3−)]: CHEBI:175763; formula C15H25O7P2, charge -3; SMILES CC(C)=CCC/C(C)=C/CC/C(C)=C/COP(=O)([O-])OP(=O)([O-])[O-]
- H2O [water]: CHEBI:15377; formula H2O, charge 0; SMILES O
Right side:
- (-)-longiborneol [(−)-longiborneol]: CHEBI:233473; formula C15H26O, charge 0; SMILES CC1(C)CCC[C@]2(C)[C@H]3CC[C@]2(C)[C@H](O)[C@H]31
- diphosphate [diphosphate(3−)]: CHEBI:33019; formula HO7P2, charge -3; SMILES O=P([O-])([O-])OP(=O)([O-])O
Reaction SMILES (left to right): CC(C)=CCC/C(C)=C/CC/C(C)=C/COP(=O)([O-])OP(=O)([O-])[O-].[H]O[H]>>[H][C@]12CC[C@]3(C)[C@H](O)[C@@]1([H])C(C)(C)CCC[C@]23C.O=P([O-])([O-])OP(=O)([O-])O
Status: approved, chemically balanced.
Cross-references: MetaCyc RXN-8571

Enzymes curated in Swiss-Prot (1 proteins, 1 organisms):
- Gibberella zeae (strain ATCC MYA-4620 / CBS 123657 / FGSC 9075 / NRRL 31084 / PH-1) (Wheat head blight fungus) (Fusarium graminearum): CLM1, Longiborneol synthase CLM1 (I1S104; physiological direction left-to-right; experimental; PMID:19880637)

Literature: PMID:19880637
